Organism: Staphylococcus aureus (strain N315)

Member: PTS system MurNAc-GlcNAc-specific EIIBC component, gene SA0186, UniProt Q7A804, EC 2.7.1.-
  N-acetyl-beta-D-muramate-(1->4)-N-acetyl-D-glucosamine(out) + N(pros)-phospho-L-histidyl-[protein] => 6-phospho-N-acetyl-beta-D-muramate-(1->4)-N-acetyl-D-glucosamine(in) + L-histidyl-[protein] [RHEA:66784]
  Location: Cell membrane; Multi-pass membrane protein
  Evidence for the pathway: by similarity

Pathway: peptidoglycan recycling (cell wall biogenesis) in Staphylococcus aureus (strain N315).
